Regulon: NagC regulon
Organism: Enterobacter sp. 638
Source: RegPrecise 3
Regulator type: Transcription factor
Regulation mode: repressor (activator)
Size: 16 genes in 5 operons
Method: comparative genomics reconstruction; positions are relative to the first gene's start codon
Biological process: N-acetylglucosamine utilization
Effector: N-acetylglucosamine-6-phosphate
Regulator family: ROK
Regulator locus tag: Ent638_1191
Regulog: NagC - Enterobacteriales

Regulated operons:
Operon nagE
  Site: TTTAATTTGCGATACGAATTAAT at -132 (score 6)
  nagE (Ent638_1194): PTS system, N-acetylglucosamine-specific IIABC component
Operon nagB-nagA-nagC-nagD
  Sites: ATTAATTCGTATCGCAAATTAAA at -215 (score 6); CTTATTTTATCATTCAAAAAATC at -121 (score 4.6)
  nagB (Ent638_1193): Glucosamine-6-phosphate deaminase (EC 3.5.99.6)
  nagA (Ent638_1192): N-acetylglucosamine-6-phosphate deacetylase (EC 3.5.1.25)
  nagC (Ent638_1191): N-acetylglucosamine-6P-responsive transcriptional repressor NagC, ROK family
  nagD (Ent638_1190): Phosphatase NagD predicted to act in N-acetylglucosamine utilization subsystem
Operon manX-manY-manZ
  Site: ATTTTTTCACTGTCTAAAATAAT at -141 (score 5.2)
  manX (Ent638_2386): PTS system, mannose-specific IIAB component
  manY (Ent638_2387): PTS system, mannose-specific IIc component
  manZ (Ent638_2388): PTS system, mannose-specific IID component
Operon chbB-chbC-chbA-chbR-chbF-chbG
  Site: CTTATTTATTTGCGCGAATTATT at -197 (score 4.9)
  chbB (Ent638_1706): PTS system, chitobiose-specific IIB component (EC 2.7.1.69)
  chbC (Ent638_1707): PTS system, chitobiose-specific IIC component (EC 2.7.1.69)
  chbA (Ent638_1708): N,N'-diacetylchitobiose-specific PTS system, EIIA component
  chbR (Ent638_1709): Chitobiose-specific regulator ChbR, AraC family
  chbF (Ent638_1710): Chitobiose-specific 6-phospho-beta-glucosidase ChbF (EC 3.2.1.86)
  chbG (Ent638_1711): Cellobiose phosphotransferase system YdjC-like protein
Operon glmU-glmS
  Site: CTTTATTCATGAGGCGAAAAAAT at -233 (score 5.2)
  glmU (Ent638_4135): N-acetylglucosamine-1-phosphate uridyltransferase (EC 2.7.7.23) / Glucosamine-1-phosphate N-acetyltransferase (EC 2.3.1.157)
  glmS (Ent638_4136): Glucosamine--fructose-6-phosphate aminotransferase [isomerizing] (EC 2.6.1.16)
